MNXR113819: RXN-9496.c

Reaction: versicolorin A = 6-demethylsterigmatocystin
Not balanced or not checked.
Compounds:
- versicolorin A (MNXM13255; chebi:77976), C18H9O7, charge -1, SMILES O=C1C2=CC3=C(C(O)=C2C(=O)C2=C1C=C([O-])C=C2O)[C@@H]1C=CO[C@@H]1O3
- 6-demethylsterigmatocystin (MNXM3516; chebi:18236), C17H10O6, charge 0, SMILES O=C1C2=C(C=CC=C2O)OC2=C1C(O)=CC1=C2[C@@H]2C=CO[C@@H]2O1

The same reaction in each source database:
- KEGG R10481: Versicolorin A <=> 6-Demethylsterigmatocystin
- ModelSEED rxn25624 (RXN-9496.c): anthra[2,3-b]furo[3,2-d]furan-5,10-dione, 3a,12a-dihydro-4,6,8-trihydroxy-, (3aS-cis)- = 6-Demethylsterigmatocystin
